Causal activity model. Organism: Homo sapiens.

1. G protein-coupled olfactory receptor activity, enabled by OR1A1 [direct assay: PMID 27916747]
   input: GNAL [PMID 27916747]
   occurs in: plasma membrane (part of olfactory epithelium) [PMID 27642093]
   part of: adenylate cyclase-activating G protein-coupled receptor signaling pathway (part of detection of chemical stimulus involved in sensory perception of smell) [PMID 27916747]
   small-molecule activator (+): 3-methylnonane-2,4-dione
   directly positively regulates (+) step 2 (GNAL G protein activity)
2. G protein activity, enabled by GNAL [sequence similarity: GO_REF:0000024]
   occurs in: cytoplasmic side of plasma membrane (part of olfactory epithelium) [GO_REF:0000024]
   part of: adenylate cyclase-activating G protein-coupled receptor signaling pathway (part of sensory perception of smell) [GO_REF:0000024]
   directly positively regulates (+) step 3 (ADCY3 adenylate cyclase activity) [sequence similarity: GO_REF:0000024]
3. adenylate cyclase activity, enabled by ADCY3 [sequence similarity: GO_REF:0000024]
   occurs in: plasma membrane (part of olfactory epithelium) [GO_REF:0000024]
   output: 3',5'-cyclic AMP [GO_REF:0000024]
   part of: adenylate cyclase-activating G protein-coupled receptor signaling pathway (part of sensory perception of smell) [GO_REF:0000024]

Gene products: ADCY3, GNAL, OR1A1

Model: OR1A1-mediated olfactory signaling via G-alpha-olf ("olfactory", activating adenylate cyclase) following activation by 3- methyl-2,4-nonanedione(Human).